Ortholog: RING finger protein 121/175
KEGG ortholog K15698
Symbol: RNF121_175

Functional classification
- KEGG Orthology (KO) > Brite Hierarchies > Protein families: genetic information processing > Ubiquitin system
- Ubiquitin system > Ubiquitin ligases (E3) > Single Ring-finger type E3 > Other single Ring-finger type E3

Genes in model organisms
- Homo sapiens (human): RNF175, RNF121
- Mus musculus (house mouse): Rnf121
- Drosophila melanogaster (fruit fly): CG15814
- Caenorhabditis elegans (nematode): rnf-121
- Rattus norvegicus (rat): Rnf121
- Danio rerio (zebrafish): rnf175, rnf121

References
- Darom A et al. RNF-121 is an endoplasmic reticulum-membrane E3 ubiquitin ligase involved in the regulation of beta-integrin. Mol Biol Cell 21:1788-98 (2010) doi:10.1091/mbc.E09-09-0774
